Possible Homo sapiens genes, matched automatically to the figure's text: MAPK13, MAPK9, MAPK3, MAPK10, MAPK1, MAPK14, LPL, TNF, MAPK11, TG, SLC2A4, LIPE, MAPK8, MAPK12

Caption: a | In small adipocytes (lean condition), insulin promotes free fatty acid (FFA) esterification into triglycerides (TG, schematically represented as the three-carbon glycerol backbone with three acyl fatty acid chains (wavy lines)) through stimulation of glucose transporter type-4 (GLUT4)-mediated glucose uptake. Glucose can be converted to α-glycerol phosphate, the main source of the glycerol backbone of TG. Peroxisome proliferator-activated receptor-γ (PPARγ) activates lipoprotein lipase (LPL) expression and the TG biosynthetic pathway. Secreted LPL hydrolyses TG from circulating very low-density lipoprotein (VLDL), releasing FFAs to be re-esterified. Several thiazolidinediones (TZDs) can activate PPARγ. Insulin signalling also downregulates TG lipolysis through hormone-sensitive lipase (HSL). Insulin stimulation of the phosphatidylinositol 3-kinase (PI3K)–AKT/protein kinase B (PKB) pathway leads to activation of the enzyme phosphodiesterase-3 (PDE3). This enzyme catalyses the breakdown of cyclic AMP (cAMP) which in turn reduces activation of HSL. b | In enlarged adipocytes from inflamed fat tissue, high levels of tumour necrosis factor-α (TNFα) result in decreased fatty acid esterification and enhanced lipolysis. GLUT4, LPL and PPARγ protein levels are attenuated by TNFα, resulting in decreased glucose transport and fatty acid esterification. TNFα also has a stimulatory effect on lipolysis by increasing the levels of cAMP and activation (plus signal) of HSL, combined with the downregulation of perilipin through activation of the mitogen-activated protein kinase (MAPK) pathway.
Paper: Adipocyte dysfunctions linking obesity to insulin resistance and type 2 diabetes. Adilson Guilherme, et al. Nat Rev Mol Cell Biol. ;9(5):367-377. PMC2886982, Figure 4
Pathway figure: Adipocyte dysfunctions linking obesity to insulin resistance and type 2 diabetes
